DHRS2: pathway-derived functional interactions
Reactome functional interaction network. Organism: Homo sapiens.

DHRS2 is acted on by [expression control] CTCF, HDAC2, HNF4A, MYB, MYBL1, MYC, PPARGC1A, SIN3A, SRF.